Ubiquinone and other terpenoid-quinone biosynthesis in Pseudomonas aeruginosa UCBPP-PA14
Subsystem of Pseudomonas aeruginosa PA14 (BioModels MODEL2205090001), a genome-scale metabolic model of Pseudomonas aeruginosa UCBPP-PA14. It holds 6 reactions and 8 genes.
The model assigns no subsystems; reactions are grouped by the KEGG pathway of their KEGG reaction, so a group may be only a fragment of its pathway.

- Chorismate => 4-Hydroxybenzoate + Pyruvate in the cytosol. Chorismate pyruvate lyase (EC 4.1.3.40), encoded by PA14_70720. Rhea 16505, 16506; KEGG R01302; MetaNetX MNXR96711.
- 4-Hydroxybenzoate + All-trans-Octaprenyl diphosphate => 3-Octaprenyl-4-hydroxybenzoate + Diphosphate in the cytosol. Hydroxybenzoate octaprenyltransferase (EC 2.5.1.39), encoded by PA14_70730. Rhea 27782, 27783; KEGG R05615; MetaNetX MNXR100566.
- 3-Octaprenyl-4-hydroxybenzoate + H+ => 2-Octaprenylphenol + CO2 in the cytosol. Octaprenyl-hydroxybenzoate decarboxylase (EC 4.1.1.98), encoded by (PA14_69150 and PA14_11860) or (PA14_03130 and PA14_11860). Rhea 27778, 27779; KEGG R04986; MetaNetX MNXR102201.
- Chorismate <=> Isochorismate in the cytosol. Isochorismate synthase (EC 5.4.4.2), encoded by PA14_09210. Rhea 18985, 18986; KEGG R01717; MetaNetX MNXR100784.
- 2-Oxoglutarate + L-Tyrosine <=> 3-(4-Hydroxyphenyl)pyruvate + L-Glutamate in the cytosol. Tyrosine transaminase (EC 2.6.1.1, 2.6.1.5, 2.6.1.57, 2.6.1.9), encoded by PA14_23500. Rhea 15093, 15094; KEGG R00734; MetaNetX MNXR105000.
- 3-(4-Hydroxyphenyl)pyruvate + O2 => CO2 + Homogentisate in the cytosol. 4 Hydroxyphenylpyruvateoxygen oxidoreductase (EC 1.13.11.27), encoded by PA14_53070. Rhea 16189, 16190; KEGG R02521; MetaNetX MNXR94843.